MNXR165326: reaction in the MetaNetX namespace

Reaction: an aminated amino group donor (MNXM4466) + furostanol-26-aldehyde (MNXM512160) = 26-amino-furostanol (MNXM481851) + a deaminated amine donor
Not balanced or not checked.
EC numbers: 2.6.1

The same reaction in each source database:
- MetaCyc RXN18C3-6: furostanol-26-aldehyde + an aminated amino group donor => 26-amino-furostanol + a deaminated amino group donor
